MNXR123453: RXN1G-0.c

Reaction: mycothiol-bimane conjugate + H(+) + bromide = monobromobimane + mycothiol
Mass and charge balanced.

The same reaction in each source database:
- MetaCyc RXN1G-0: mycothiol + monobromobimane => H+ + mycothiol-bimane conjugate + bromide
- ModelSEED rxn26531 (RXN1G-0.c): Mycothiol + mBBr = H+ + HBr + MSmB
